7,8-dihydroneopterin triphosphate biosynthesis in Roseobacter denitrificans (strain ATCC 33942 / OCh 114) (Erythrobacter sp. (strain OCh 114)) (Roseobacter denitrificans)

Class: Cofactor biosynthesis

Sub-pathway: 7,8-dihydroneopterin triphosphate from GTP
Step 1 of 1: GTP cyclohydrolase FolE2, gene folE2 (RD1_1941), UniProt Q168P4, EC 3.5.4.16
  GTP + H2O = 7,8-dihydroneopterin 3'-triphosphate + formate + H(+) [RHEA:17473]
  Function: Converts GTP to 7,8-dihydroneopterin triphosphate.
  Evidence for the pathway: by sequence model
